Pioglitazone
Sus scrofa, Comparative Toxicogenomics Database, MeSH D000077205

Pioglitazone affects the localization of protein:
- ABCA1, SCARB1 (PMID 16530456)

Pioglitazone results in increased expression of mRNA:
- ABCA1, SCARB1 (PMID 16530456)

Pioglitazone results in increased secretion of protein:
- APOA1 (PMID 16530456)

Pioglitazone results in decreased expression of mRNA:
- LIPG (PMID 15953354)

Pioglitazone results in decreased expression of protein:
- LIPG (PMID 15953354)

Pioglitazone results in increased activity of protein:
- PPARG (PMID 17065204)

Interactions in context:
- Pioglitazone promotes the reaction [APOA1 protein results in increased transport of Cholesterol] (PMID 16530456)
- Pioglitazone inhibits the reaction [deoxynivalenol results in decreased expression of CLDN3 protein] (PMID 36596350)
- Pioglitazone inhibits the reaction [deoxynivalenol results in decreased expression of CLDN4 protein] (PMID 36596350)
- Pioglitazone promotes the reaction [Troglitazone results in increased phosphorylation of MAPK1 protein] (PMID 17065204)
- Pioglitazone promotes the reaction [Troglitazone results in increased phosphorylation of MAPK3 protein] (PMID 17065204)
- Troglitazone inhibits the reaction [Pioglitazone results in increased activity of PPARG protein] (PMID 17065204)

Effects on cell and tissue processes:
- Pioglitazone inhibits the reaction [deoxynivalenol results in decreased intestinal epithelial structure maintenance], in Duodenum (PMID 36596350)
- Pioglitazone inhibits the reaction [deoxynivalenol results in decreased intestinal epithelial structure maintenance], in Jejunum (PMID 36596350)
